DNA-directed RNA polymerase II subunit RPB3
KEGG ortholog K03011
Symbol: RPB3, POLR2C

Pathways:
  RNA polymerase (map03020)
  Nucleotide excision repair (map03420)
  Huntington disease (map05016)

Functional classification:
  KEGG Orthology (KO) > Brite Hierarchies > Protein families: genetic information processing > Transcription machinery
  KEGG Orthology (KO) > Brite Hierarchies > Protein families: genetic information processing > DNA repair and recombination proteins
  Transcription machinery > Eukaryotic type > RNA polymerase II system > RNA polymerase II > Core subunits
  DNA repair and recombination proteins > Eukaryotic type > SSBR (single strand breaks repair) > NER (nucleotide excision repair) > TCR (transcription coupled repair) factors > DNA-directed RNA polymerase II complex
  RNA polymerases [br01611.html] > RNA polymerases in prokaryotes and eukaryotes

Genes in model organisms:
  Homo sapiens (human): POLR2C
  Mus musculus (house mouse): Polr2c
  Drosophila melanogaster (fruit fly): Polr2C
  Caenorhabditis elegans (nematode): rpb-3
  Saccharomyces cerevisiae (budding yeast): RPB3
  Arabidopsis thaliana (thale cress): NRPE3B, NRPB3
  Rattus norvegicus (rat): Polr2c
  Danio rerio (zebrafish): polr2c
  Schizosaccharomyces pombe (fission yeast): rpb3
  Oryza sativa japonica (Japanese rice): 4346392

Cross-references:
  COG: COG0202

References:
  Pati UK and Weissman SM. The amino acid sequence of the human RNA polymerase II 33-kDa subunit hRPB 33 is highly conserved among eukaryotes. J Biol Chem 265:8400-3 (1990) PMID:2187864
  Kershnar E et al. Immunoaffinity purification and functional characterization of human transcription factor IIH and RNA polymerase II from clonal cell lines that conditionally express epitope-tagged subunits of the multiprotein complexes. J Biol Chem 273:34444-53 (1998) PMID:9852112
